Blood clotting and drug effects
Organism: Homo sapiens. WikiPathways WP4580.
Classified as: coagulation cascade pathway; drug pathway

Formation of a blood clot by arachidonic acid. This pathway also shows various stimulants/inhibitors that have an effect on the pathway, while also showing the two compounds which respectively cause vasoconstriction/vasodilation and inhibit/stimulate platelet aggregation.

Interactions:
- Arachidonic acid => Prostaglandin H2 (inhibited by NSAIDs; promoted by [Eicosanoid synthesis]; catalysed by COX)
- Prostaglandin H2 => Prostacyclin
- Prostaglandin H2 => Thromboxane A2
- Thromboxane A2 => Thromboxane A2
- Prothrombin => Thrombin (catalysed by Thromboxane A2)
- [Vitamin K pathway] -> Vitamin K (dashed line)
- Fibrinogen => Fibrin (catalysed by Thrombin (itself catalysed by Vitamin K; inhibited by Coumadin))
- Fibrin -> [Cross-linked fibrin]

Metabolites: Thromboxane A2, Prostaglandin H2, Coumadin, Thrombin, Arachidonic acid, Prostacyclin, Prothrombin, Vitamin K, Fibrin, NSAIDs

Linked pathways: Cross-linked fibrin; Vitamin K pathway; Eicosanoid synthesis
Diagram labels: Causes vasodilation; Inhibits platelet aggregation; Causes vasoconstriction; Stimulates platelet aggregation; Legend; Catalysis; Inhibition; Pathway; Metabolite; Protein
References:
- Glen D. Lawrence (2010) The Fats of Life: Essential Fatty Acids in Health and Disease 978-0-8135-4677-3. ISBN 9780813546773